Equation: a reduced flavin + NAD(+) = an oxidized flavin + NADH + 2 H(+)
Left side:
- a reduced flavin [1,5-dihydroflavin]: CHEBI:62787; formula C12H11N4O2R, charge 0; SMILES [1*]N1c2cc(C)c(C)cc2Nc2c1[nH]c(=O)[nH]c2=O
- NAD(+) [NAD(1−)]: CHEBI:57540; formula C21H26N7O14P2, charge -1; SMILES NC(=O)c1ccc[n+]([C@@H]2O[C@H](COP(=O)([O-])OP(=O)([O-])OC[C@H]3O[C@@H](n4cnc5c(N)ncnc54)[C@H](O)[C@@H]3O)[C@@H](O)[C@H]2O)c1
Right side:
- an oxidized flavin [flavin(1−)]: CHEBI:60531; formula C12H8N4O2R, charge -1; SMILES *n1c2nc(=O)[n-]c(=O)c-2nc2cc(C)c(C)cc21
- NADH [NADH(2−)]: CHEBI:57945; formula C21H27N7O14P2, charge -2; SMILES NC(=O)C1=CN([C@@H]2O[C@H](COP(=O)([O-])OP(=O)([O-])OC[C@H]3O[C@@H](n4cnc5c(N)ncnc54)[C@H](O)[C@@H]3O)[C@@H](O)[C@H]2O)C=CC1
- 2 x H(+) [hydron]: CHEBI:15378; formula H, charge 1; SMILES [H+]
Reaction SMILES (left to right): [1*]N1C2=CC(C)=C(C)C=C2N/C2=C\1NC(=O)NC2=O.NC(=O)C1=CC=C[N+]([C@@H]2O[C@H](COP(=O)([O-])OP(=O)([O-])OC[C@H]3O[C@@H](N4C=NC5=C4N=CN=C5N)[C@H](O)[C@@H]3O)[C@@H](O)[C@H]2O)=C1>>*N1C2=CC(C)=C(C)C=C2/N=C2C(=O)[N-]C(=O)\N=C/21.NC(=O)C1=CN([C@@H]2O[C@H](COP(=O)([O-])OP(=O)([O-])OC[C@H]3O[C@@H](N4C=NC5=C4N=CN=C5N)[C@H](O)[C@@H]3O)[C@@H](O)[C@H]2O)C=CC1.[H+].[H+]
Status: approved, chemically balanced.
General form of 2 reaction(s):
- FMNH2 + NAD(+) = FMN + NADH + 2 H(+) (RHEA:21620)
- FADH2 + NAD(+) = FAD + NADH + 2 H(+) (RHEA:30147)

Enzymes curated in Swiss-Prot (17 proteins, 16 organisms):
- Acinetobacter baumannii: C1-hpah (Q6Q271; experimental; PMID:11683878, PMID:15451173)
- Acinetobacter baylyi (strain ATCC 33305 / BD413 / ADP1): tgnA (Q6F9F5; physiological direction right-to-left; experimental; PMID:29686076)
- Rhodococcus sp: nphA2 (Q8RQP9; experimental; PMID:18805976)
- Schizosaccharomyces pombe (strain 972 / ATCC 24843) (Fission yeast): coq12 (Q9UTQ4; experimental; PMID:37156397)
- Thermus thermophilus (strain ATCC 27634 / DSM 579 / HB8): TTHA0961 (Q5SJP7; experimental; PMID:17729270)
- Escherichia coli: hpaC (Q57501)
- Kitasatospora aureofaciens (Streptomyces aureofaciens): ctcQ (S4S3E3; curator inference; PMID:23800859)
- Klebsiella oxytoca: hpaC (Q48441)
- Lactobacillus johnsonii (strain CNCM I-12250 / La1 / NCC 533): nfr1 (Q74HL7); nfr2 (Q74HL8)
- Mycobacterium tuberculosis (strain ATCC 25618 / H37Rv): hsaB (P9WND9)
- Mycobacterium tuberculosis (strain CDC 1551 / Oshkosh): hsaB (P9WND8)
- Pseudomonas fluorescens: styB (O06835; curator inference; PMID:9172343)
- Rhodococcus jostii (strain RHA1): hsaB (Q0S808)
- Salmonella dublin: hpaC (Q9RPU2)
- Salmonella typhi: hpaC (Q8Z7Q5)
- Salmonella typhimurium (strain LT2 / SGSC1412 / ATCC 700720): hpaC (Q8ZQ51)

Literature: PMID:15451173, PMID:18805976, PMID:10633095, PMID:11683878

Enzyme classification: EC 1.5.1.36, flavin reductase (NADH)
Gene Ontology function: GO:0036382 flavin reductase (NADH) activity
Cross-references: KEGG R09662; MetaCyc RXN-12446
Rhea entry RHEA:31303.
